Organism: Vesicomyosocius okutanii subsp. Calyptogena okutanii (strain HA)

Member: 7-cyano-7-deazaguanine synthase, gene queC (COSY_0519), UniProt A5CWP9, EC 6.3.4.20
  7-carboxy-7-carbaguanine + NH4(+) + 2 ATP => 7-cyano-7-carbaguanine + 2 AMP + 2 diphosphate + 2 H(+) [RHEA:27982]
  7-carboxy-7-carbaguanine + ATP + H(+) => 7-carboxyadenylyl-7-carbaguanine + diphosphate [RHEA:85175]
  7-carboxyadenylyl-7-carbaguanine + NH4(+) => 7-amido-7-carbaguanine + AMP + 2 H(+) [RHEA:85179]
  7-amido-7-carbaguanine + ATP => 7-iminomethyladenylyl-7-carbaguanine + diphosphate [RHEA:85183]
  7-iminomethyladenylyl-7-carbaguanine => 7-cyano-7-carbaguanine + AMP + H(+) [RHEA:85187]
  Cofactors: Zn(2+)
  Function: Catalyzes the ATP-dependent conversion of 7-carboxy-7-deazaguanine (CDG) to 7-cyano-7-deazaguanine (preQ(0)).
  Evidence for the pathway: by sequence model

Pathway: 7-cyano-7-deazaguanine biosynthesis (purine metabolism) in Vesicomyosocius okutanii subsp. Calyptogena okutanii (strain HA).
